Gut microbes and metabolites mediate various signaling pathways related to AP progression
Updated review of research on the role of the gut microbiota and microbiota-derived metabolites in acute pancreatitis progression and inflammation-targeted therapy. Qiang Liu, et al. Int J Biol Sci. 2025;21(3). PMC11781165, F3

Gut microbes and metabolites mediate various signaling pathways related to AP progression. TLRs identify signals from gut bacteria, activating the MyD88/NF-κB signaling pathway, promoting inflammation and autophagy in AP. Supplementing beneficial probiotics such as B. animalis, L. reuteri, or B. cereus can reduce inflammation-induced damage by inhibiting the MyD88/NF-κB signaling pathway. The NOD1 receptor inside cells connects to DAP from gram-negative bacteria, activating the NOD1/RIP2/NF-κB pathway to drive inflammation. NOD2, detects MDP generated by DL-endopeptidase, thereby activating the NF-κB and MAPK signaling pathways and promoting the expression of inflammatory genes. Interestingly, NOD2 activation also counters inflammation by suppressing the TLR-mediated NF-κB and MAPK pathways. Probiotics generating MDP can reduce inflammation, and supplements like L. salivarius or mifamurtide can compensate for lacking DL-endopeptidase. The NLRP3 inflammasome, influenced by these pathways, promotes inflammatory cytokine release and cell death by activating caspase-1. The compound MCC950 and B. cereus can suppress NLRP3, inhibiting harmful cell death processes. (TLRs: toll like receptors 2; NOD1: nucleotide binding oligomerization domain containing 1; NOD2: nucleotide binding oligomerization domain containing 2; DAP: diaminopimelic acid; MDP: muramyl dipeptide)

Text mining of the figure suggests these Homo sapiens genes: GSDMD, MYD88, TLR2, RAC1, ATG16L1, ATG5, ATG12, DAP, NOD2, NOD1, XIAP, NLRP3
